Diamide
Homo sapiens, Comparative Toxicogenomics Database, MeSH D003958

Diamide results in increased oxidation of protein:
- PPIF, PRDX3, TXN, TXN2 (PMID 26975474)

Diamide results in increased expression of protein:
- HMOX1 (PMID 21242307)

Diamide results in increased activity of protein:
- MTOR (PMID 16183647)

Diamide results in increased phosphorylation of protein:
- RPS6KB1 (PMID 16183647)

Diamide results in increased expression of mRNA:
- SOD2 (PMID 8760145)

Diamide affects the localization of protein:
- STAT3 (PMID 10364193)

Diamide results in increased glutathionylation of protein:
- TP53 (PMID 17555331)

Interactions in context:
- Diamide promotes the reaction [CLU protein binds to ATP7A protein] (PMID 21242307)
- Diamide promotes the reaction [CLU protein binds to ATP7B protein] (PMID 21242307)
- [Glutathione co-treated with Diamide] results in decreased activity of CFTR protein (PMID 15857825)
- Diamide inhibits the reaction [IL1A protein results in increased expression of SOD2 mRNA] (PMID 7476933)
- Diamide inhibits the reaction [IL1A protein results in increased expression of SOD2 protein] (PMID 7476933)
- Diamide inhibits the reaction [MTOR protein binds to RPTOR protein] (PMID 16183647)
- [Diamide results in increased activity of MTOR protein] which results in increased phosphorylation of RPS6KB1 protein (PMID 16183647)
- MTOR mutant form inhibits the reaction [Diamide results in increased phosphorylation of RPS6KB1 protein] (PMID 16183647)
- Diamide results in increased oxidation of and results in decreased activity of OGG1 protein (PMID 16923968)
- RFK protein results in decreased susceptibility to Diamide (PMID 21308351)
- RPTOR mutant form inhibits the reaction [Diamide results in increased phosphorylation of RPS6KB1 protein] (PMID 16183647)
- Diamide inhibits the reaction [TNF protein results in increased expression of SOD2 mRNA] (PMID 7476933)
- Diamide inhibits the reaction [TNF protein results in increased expression of SOD2 protein] (PMID 7476933)

Effects on cell and tissue processes:
- Diamide results in decreased cell growth, in Skin, Cell Line, Tumor (PMID 24439385)
- Diamide inhibits the reaction [IL1A protein results in increased positive regulation of NF-kappaB transcription factor activity], in Lung, Cell Line, Tumor (PMID 7476933)
- Diamide inhibits the reaction [TNF protein results in increased positive regulation of NF-kappaB transcription factor activity], in Lung, Cell Line, Tumor (PMID 7476933)
